Cyclohexanols
Rattus norvegicus, Comparative Toxicogenomics Database, MeSH D003511

Interactions in context:
- [Diethylnitrosamine co-treated with Cyclohexanols] results in decreased expression of BAX protein (PMID 17393424)
- [Diethylnitrosamine co-treated with Cyclohexanols] results in increased expression of CYP2E1 protein (PMID 17393424)
- [Diethylnitrosamine co-treated with Cyclohexanols] results in increased expression of GSTP1 protein (PMID 17393424)
- [Diethylnitrosamine co-treated with Cyclohexanols] results in increased expression of MKI67 protein (PMID 17393424)
- [Diethylnitrosamine co-treated with Cyclohexanols] results in increased expression of PCNA protein (PMID 17393424)
